LexA regulon
Marinobacter sp. ELB17, RegPrecise 3

Biological process: SOS response
Effector: DNA damage
Regulator family: LexA
Regulator locus tag: MELB17_18189
Regulog: LexA - Oceanospirillales/Alteromonadales
Regulator type: Transcription factor
Regulation mode: repressor
Size: 10 genes in 7 operons
Method: comparative genomics reconstruction; positions are relative to the first gene's start codon

Regulated operons:
Operon recA
  Site: TGCTGGTTAAATATACAGTG at -142 (score 5.3)
  recA (MELB17_08004): Recombinase A
Operon imuA-imuB-dnaE2
  Site: TACTGTATATATAAACAGTA at -35 (score 6.5)
  imuA (MELB17_15581): Predicted RecA/RadA recombinase
  imuB (MELB17_15586): DNA polymerase-like protein PA0670
  dnaE2 (MELB17_15591): DNA polymerase III alpha subunit (EC 2.7.7.7)
Operon recN
  Site: CACTGTATGAAAAAACAGTA at -46 (score 5.8)
  recN (MELB17_03505): DNA repair protein RecN
Operon dinB
  Site: GGCTGTATGCATATACAGCG at -98 (score 4.7)
  dinB (MELB17_18524): DNA polymerase IV (EC 2.7.7.7)
Operon lexA-sulA
  Site: CACTGTATAAACAAACAGGG at -47 (score 5.6)
  lexA (MELB17_18189): SOS-response repressor and protease LexA (EC 3.4.21.88)
  sulA (MELB17_18184): Cell division inhibitor sulA
Operon yebG
  Site: AACTGTATATATAAACAGTG at -120 (score 6.1)
  yebG (MELB17_11410): SOS regulon DNA damage-inducible protein
Operon uvrD
  Site: ACCTGTTTATTTAACCAGTA at -30 (score 5.2)
  uvrD (MELB17_02090): ATP-dependent DNA helicase II
